Pathway figure: Clinical implications of the interaction between PD-1/PD-L1 and PI3K/AKT/mTOR pathway in progression and treatment of non-small cell lung cancer
Paper: Clinical implications of the interaction between PD-1/PD-L1 and PI3K/AKT/mTOR pathway in progression and treatment of non-small cell lung cancer. Zihan Quan, et al. J Cancer. 2022;13(13):3434-3443. PMC9608206, F3
Automatic matches of the figure's words to Homo sapiens gene names (unchecked): AKT1, AKT2, AKT3, PIK3CA, PIK3CB, PIK3CD, PIK3CG, PIK3R3, PIK3R4, PIK3R5, PIK3R6, PIK3R1, PIK3R2, CSNK2A1, CSNK2A2, CSNK2B, PTPN11, PDCD1, RPL17, CD274, MTOR, RPTOR, RPS6KB1, RPS6KB2

Caption: PD-1/PD-L1 regulates PI3K pathway. The PD-1/PD-L1 regulates a number of functions of PI3K pathway. Both the transmembrane part and intracellular part of the PD-1/PD-L1 pathway participate in this process. Reactions can happen in both immune cells and tumor cells. Arrows mean activation, and bars mean inhibition. While dotted lines represent PD-L1 expression. In tumor cells, after PD-L1 mRNA translation, cell-intrinsic PD-L1 activates Protein Kinase B (AKT). After PD-1/PD-L1 binding, Src homology-2-containing protein tyrosine phosphatase 2(SHP2) promotes Phosphatase and tensin homolog (PTEN) phosphorylation through working on casein kinase 2(CK2), further promoting phosphatidylinositol 3, 4, 5-trisphosphate (PIP3) to generate phosphatidylinositol 4, 5-bisphosphate (PIP2).
